histone deacetylase 7
KEGG ortholog K11408
Symbol: HDAC7
EC: 3.5.1.98

[Pathways]
Neutrophil extracellular trap formation (map04613)
Alcoholism (map05034)
Viral carcinogenesis (map05203)

[Functional classification]
KEGG Orthology (KO) > Brite Hierarchies > Protein families: genetic information processing > Chromosome and associated proteins
Enzymes > 3. Hydrolases > 3.5  Acting on carbon-nitrogen bonds, other than peptide bonds > 3.5.1  In linear amides > 3.5.1.98  histone deacetylase
Chromosome and associated proteins > Eukaryotic type > Histone modification proteins > HDACs (histone deacetylases) > Class II HDACs

[Genes in model organisms]
Homo sapiens (human): HDAC7
Mus musculus (house mouse): Hdac7
Rattus norvegicus (rat): Hdac7
Danio rerio (zebrafish): hdac7b, hdac7a

[Cross-references]
GO: 0004407

[References]
Bryant H and Farrell PJ. Signal Transduction and Transcription Factor Modification during Reactivation of Epstein-Barr Virus from Latency. J Virol 76:10290-8 (2002) doi:10.1128/JVI.76.20.10290-10298.2002
Kao HY et al. Isolation of a novel histone deacetylase reveals that class I and class II deacetylases promote SMRT-mediated repression. Genes Dev 14:55-66 (2000) doi:10.1101/gad.14.1.55
